Lymphocryptovirus nuclear antigen 1
KEGG ortholog K19461
Symbol: EBNA1, BKRF1

## Pathways
  Epstein-Barr virus infection (map05169)
  Viral carcinogenesis (map05203)

## Networks
  Epstein-Barr virus (EBV) (nt06165)
  EBV EBNA1 to p53-mediated transcription (N00223)

## Functional classification
  KEGG Orthology (KO) > Brite Hierarchies > Viral protein families > Viral proteins
  Viral proteins > dsDNA viruses > Epstein-Barr virus (Human herpesvirus 4)

## References
  Saridakis V et al. Structure of the p53 binding domain of HAUSP/USP7 bound to Epstein-Barr nuclear antigen 1 implications for EBV-mediated immortalization. Mol Cell 18:25-36 (2005) doi:10.1016/j.molcel.2005.02.029
  Dolan A et al. The genome of Epstein-Barr virus type 2 strain AG876. Virology 350:164-70 (2006) doi:10.1016/j.virol.2006.01.015
